Ctnna1 (MGI:MGI:88274)
Organism: Mus musculus
Type: Gene Ontology causal activity model

Annotated activities:
- Ctnna1 has actin filament binding [PMID 11795944]
- Ctnna1 acts causally upstream of or within positive regulation of extrinsic apoptotic signaling pathway in absence of ligand [PMID 22411810]
- Ctnna1 acts causally upstream of or within negative regulation of apoptotic process [PMID 16543460]
- Ctnna1 acts causally upstream of or within negative regulation of extrinsic apoptotic signaling pathway in absence of ligand [PMID 22411810]
- Ctnna1 acts causally upstream of or within apical junction assembly (occurs in neuroblast (sensu Vertebrata); occurs in cerebral cortex ventricular layer) [PMID 16543460]
- Ctnna1 acts causally upstream of or within apical junction assembly (occurs in epidermis suprabasal layer) [PMID 22411810]
- Ctnna1 acts causally upstream of or within epithelial cell-cell adhesion [PMID 22411810]
- Ctnna1 acts causally upstream of or within positive regulation of smoothened signaling pathway [PMID 16543460]
- Ctnna1 acts causally upstream of or within negative regulation of cell motility [PMID 22411810]
- Ctnna1 acts causally upstream of or within negative regulation of integrin-mediated signaling pathway [PMID 22411810]
- Ctnna1 acts causally upstream of or within negative regulation of neuroblast proliferation [PMID 16543460]
- Ctnna1 acts causally upstream of or within intracellular protein localization (occurs in keratinocyte; primary input Igf1r) [PMID 22411810]
- Ctnna1 acts causally upstream of or within intracellular protein localization (occurs in keratinocyte; primary input Egfr) [PMID 22411810]
- Ctnna1 acts causally upstream of or within regulation of cell population proliferation (occurs in intestine) [PMID 17989230]
- Ctnna1 acts causally upstream of or within establishment or maintenance of cell polarity (occurs in neuroblast (sensu Vertebrata)) [PMID 16543460]
- Ctnna1 has protein binding; input Ctnnb1 [PMID 8853988]
- Ctnna1 has protein binding; input Jup [PMID 14579029]
- Ctnna1 has protein binding; input Fmn1 [PMID 14647292]
Other statements:
- Ctnna1 (located in adherens junction (part of skin)) [PMID 15775979]
- Ctnna1 (located in adherens junction) [PMID 12695331]
- Ctnna1 (located in intercalated disc (part of cardiac muscle cell; part of heart)) [PMID 17535849]
- Ctnna1 (located in lamellipodium) [PMID 14657280]
- Ctnna1 (located in plasma membrane) [PMID 8853988]
- Ctnna1 (located in zonula adherens) [PMID 11025210]
- neuroblast (sensu Vertebrata)